VEGFR1-specific signaling pathway that HIF1A participates in
ADRB1 was identified as a potential biomarker for breast cancer by the co-analysis of tumor mutational burden and immune infiltration. Jia Wang, et al. Aging (Albany NY). 2021 Jan 15;13(1):351-363. PMC7835009, F6

VEGFR1-specific signaling pathway that HIF1A participates in. VEGFR1, vascular endothelial growth factor receptor 1; HIF1A, hypoxia-inducible factor 1.

Text mining of the figure suggests these Homo sapiens genes: PGF, VEGFA, VEGFB, SHC2, NRP2, AKT1, CD2AP, RASA1, PTPN11, HIF1A, PLCG1, HSP90AA1, CBL, MAPK3, CALM2, PRKACA, NCK1, CALM3, PDPK1
Text mining of the figure suggests these Mus musculus genes: Pgf, Vegfa, Vegfb, Shc2, Nrp2, Akt1, Cd2ap, Rasa1, Ptpn11, Hif1a, Plcg1, Hsp90aa1, Cbl, Mapk3, Calm2, Prkaca, Nck1, Prkca, Calm3, Pdpk1
